# B4galt6, UDP-Gal:betaGlcNAc beta 1,4-galactosyltransferase, polypeptide 6 (Mus musculus)

Lipid-related gene in the LIPID MAPS Proteome Database (LMP002261). Gene ID 56386. UniProt Q3UUA9.

Synonyms: AA536803; AU022389
Map Location: 18 A2 18
GO function: galactosyltransferase activity (ISO)
GO process: carbohydrate metabolic process (IEA); sphingolipid biosynthetic process (TAS)
Domains: Beta-1,4-galactosyltransferase; Galactosyltransferase, C-terminal; Galactosyltransferase, N-terminal; Nucleotide-diphospho-sugar transferases